yybP-ykoY regulon
Vibrio salmonicida LFI1238, RegPrecise 3

Regulator family: RF00080
Regulog: yybP-ykoY - Vibrionales
Regulator type: RNA regulatory element
Size: 3 genes in 3 operons
Method: comparative genomics reconstruction; positions are relative to the first gene's start codon

Regulated operons:
- ykoY. Element: CTATCCGAGTCTTGG... at -218 (score 55.9). Genes: ykoY (VSAL_II1094): Integral membrane protein TerC.
- COG2119. Element: GCCCTTACTCTTTGG... at -212 (score 55). Genes: COG2119 (VSAL_II1080): hypothetical protein.
- ykoY. Element: CTATCCGAGTCTTGG... at -218 (score 55.9). Genes: ykoY (VSAL_II0027): Integral membrane protein TerC.
